# SIK3
Type: protein
Organism: Homo sapiens
Identifier: Q9Y2K2
Protein name: Serine/threonine-protein kinase SIK3

Targets:
- SIK3 down-regulates the activity of CRTC2 by phosphorylation at Ser348, Ser70, Ser171. PMID 16306228
- SIK3 down-regulates the activity of HDAC4 by phosphorylation. PMID 21565608
- SIK3 destabilizes PER2 by phosphorylation. PMID 29227248